Regulon: PyrR regulon
Organism: Chloroflexus aggregans DSM 9485
Source: RegPrecise 3
Regulator type: RNA regulatory element
Size: 3 genes in 1 operons
Method: comparative genomics reconstruction; positions are relative to the first gene's start codon
Biological process: Pyrimidine metabolism
Effector: PyrR
Regulator family: RF00515
Regulog: PyrR - Chloroflexia

Regulated operons:
Operon pyrR-pyrB-pyrC
  Element: TGCAACCTTTAATAC... at -160 (score 53.1)
  pyrR (Cagg_3362): Uracil phosphoribosyltransferase (EC 2.4.2.9) / Pyrimidine operon regulatory protein PyrR
  pyrB (Cagg_3361): Aspartate carbamoyltransferase (EC 2.1.3.2)
  pyrC (Cagg_3360): Dihydroorotase (EC 3.5.2.3)
